One subsystem of iCstr1116FB23 (BioModels MODEL2304270004), a genome-scale metabolic model of Corynebacterium striatum: 6 reactions and 6 genes.

1. Isochorismate synthase, EC 5.4.4.2
   Chorismate ⇌ Isochorismate  (default)
   Genes: I6I73_02000

2. 2-succinyl-5-enolpyruvyl-6-hydroxy-3-cyclohexene-1-carboxylate synthase, EC 2.2.1.9
   2-Oxoglutarate + H+ + Isochorismate → 2-succinyl-5-enolpyruvyl-6-hydroxy-3-cyclohexene-1-carboxylate + CO2  (default)
   Genes: I6I73_05915

3. 2-succinyl-6-hydroxy-2,4-cyclohexadiene 1-carboxylate synthase, EC 4.2.99.20
   2-succinyl-5-enolpyruvyl-6-hydroxy-3-cyclohexene-1-carboxylate → 2-Succinyl-6-hydroxy-2,4-cyclohexadiene-1-carboxylate + Pyruvate  (default)
   Genes: I6I73_05915

4. O-succinylbenzoate-CoA synthase, EC 4.2.1.-, 4.2.1.113
   2-Succinyl-6-hydroxy-2,4-cyclohexadiene-1-carboxylate → H2O + O-Succinylbenzoate  (default)

5. O-succinylbenzoate-CoA ligase, EC 6.2.1.26
   ATP + CoA + O-Succinylbenzoate → AMP + Diphosphate + O-Succinylbenzoyl-CoA  (default)
   Genes: I6I73_05930 and I6I73_05975

6. Tyrosine transaminase, EC 2.6.1.1, 2.6.1.5, 2.6.1.57, 2.6.1.9
   2-Oxoglutarate + L-Tyrosine ⇌ 3-(4-Hydroxyphenyl)pyruvate + L-Glutamate  (default)
   Genes: I6I73_09020 or I6I73_05035

Subsystem: Ubiquinone and other terpenoid-quinone biosynthesis